# DNA2 mutation
KEGG variant 1763v1, Homo sapiens
Type: Loss of function
Gene: DNA2  DNA replication ATP-dependent helicase/nuclease DNA2

Variations:
- mutations; OmimVar: 601810

Networks:
- Double-strand break repair (nt06506)
- DNA replication (nt06509)

Diseases:
- Seckel syndrome (H00992)
- Progressive external ophthalmoplegia (H01118)

References:
- Ronchi D et al. Mutations in DNA2 link progressive myopathy to mitochondrial DNA instability. Am J Hum Genet 92:293-300 (2013) doi:10.1016/j.ajhg.2012.12.014
- Zheng L et al. Multiple roles of DNA2 nuclease/helicase in DNA metabolism, genome stability and human diseases. Nucleic Acids Res 48:16-35 (2020) doi:10.1093/nar/gkz1101
